CKM: innate immunity interactions
Curated in InnateDB. Organism: Homo sapiens.

ZDHHC7 interacts with CKM (physical association). anti tag coimmunoprecipitation, epithelial cell, embryonic kidney cell line, PMID 26186194